Organism: Staphylococcus aureus (strain USA300)

Sub-pathway: AMP from adenine
Step 1 of 1: Adenine phosphoribosyltransferase, gene apt (SAUSA300_1591), UniProt Q2FG92, EC 2.4.2.7
  AMP + diphosphate = 5-phospho-alpha-D-ribose 1-diphosphate + adenine [RHEA:16609]
  Location: Cytoplasm
  Evidence for the pathway: by sequence model

Pathway: AMP biosynthesis via salvage pathway (purine metabolism) in Staphylococcus aureus (strain USA300).
